A biosynthetic gene cluster
Organism: Actinomycetes Streptomyces sp. GG23 (NCBI taxon 1931)
Biosynthetic class: NRPS, Type I
Locus: MT033037.1, positions 1-1468. Evidence linking the locus to the compound: Homology-based prediction [doi:10.3390/microorganisms8091390]
Annotation: completeness complete, quality high, entry retired (validation failed).

References: doi:10.3390/microorganisms8091390

This cluster makes pentaminomycin C, pentaminomycin D, pentaminomycin E (MIBiG BGC0002858).

Compounds
- pentaminomycin C: C37H51N9O6, 717.3962 Da; class Macrocyclic; SMILES CC(C)C[C@@H]1NC(=O)[C@@H](CC2=CC=CC=C2)NC(=O)[C@H](CCCN(O)C(=N)N)NC(=O)[C@H](CC2=CNC3=CC=CC=C23)NC(=O)[C@@H](C(C)C)NC1=O; structure evidence: NMR [doi:10.3390/microorganisms8091390]; database ids npatlas:NPA029082
- pentaminomycin D: C36H49N9O6, 703.3806 Da; class Macrocyclic; SMILES CC(C)[C@@H]1NC(=O)[C@@H](CC2=CC=CC=C2)NC(=O)[C@H](CCCN(O)C(=N)N)NC(=O)[C@H](CC2=C[NH]C3=CC=CC=C23)NC(=O)[C@@H](C(C)C)NC1=O; structure evidence: NMR [doi:10.3390/microorganisms8091390]; database ids npatlas:NPA033134
- pentaminomycin E: C40H49N9O6, 751.3806 Da; class Macrocyclic; SMILES CC(C)[C@H]1NC(=O)[C@H](CC2=CC=CC=C2)NC(=O)[C@@H](CC2=CC=CC=C2)NC(=O)[C@H](CCCN(O)C(=N)N)NC(=O)[C@H](CC2=C[NH]C3=CC=CC=C23)NC1=O; structure evidence: NMR [doi:10.3390/microorganisms8091390]; database ids npatlas:NPA033135